A pathway in Homo sapiens.

How the pathway is wired (the order is not curated; it follows the arrows of the diagram):
1. CR2 -> CD19 {P} (B cell receptor activation leads to the interaction of extracellular part of CD19 with CR2 in Daudi B cells.)
2. CD19 {P} -> CD81 (B cell receptor activation leads to the interaction of extracellular part of CD19 with CD81 in Daudi B cells.)
3. CD19 {P} -> GRB2
4. CD19 {P} -> VAV1
5. CD19 {P} -> PIK3R1 (B cell receptor activation leads to the interaction of tyrosine phosphorylated CD19 with p85 subunits of PI3-kinase in Daudi B cells.)
6. CD19 {P} -> PLCG2 (BCR stimulation leads to CD19 association with Plcg2 in Daudi cells.)
7. CD22 -> INPP5D
8. CD22 -> PTPN6 (Upon BCR stimulation, tyrosine phosphorylated CD22 binds and activates SHP-1 in B cells.)
9. CD22 -> GRB2
10. CD22 -> SHC1 (BCR stimulation leads to the association of SHC1 to tyrosine phosphorylated C-terminal of CD22 in murine K46 and BAL17IgM cells.)
11. PTPN18 -> TEC (BCR activation induces the dephosphorylation of TEC by PTPN18 in COS7 cells.)
12. TEC -> TEC
13. TEC -> (PLCG1, PLCG2 {P}) (TEC phosphorylates PLCG2 at the Tyr753, Tyr759 site upon BCR stimulation in XLA-1 B cells.)
14. DAG -> RASGRP3 (dashed line)
15. RASGRP3 -> HRAS {GTP} (dashed line)
16. HRAS {GTP} -> BRAF {P}
17. PI-4-P (PTPN6) -> PI-4,5-P2 (promoted by (PIP5K1A, PIP5K1C, PIP5K1B); dashed line)
18. PI-4,5-P2 -> IP3 + DAG (promoted by (PLCG1, PLCG2 {P}); dashed line)
19. IP3 -> Ca2+ (dashed line)
20. PTPN6 -> BLNK {P}
21. BLNK {P} -> VAV2 + (GRB2, SHC1, SOS1)
22. BLNK {P} -> (PLCG1, PLCG2 {P}) (B cell receptor activation leads to the interaction of SH2 domain of Plcg2 with Blnk in DT40 B cells and the interaction is dependent on the phosphorylation of Tyr189 of BLNK.)
23. BLNK {P} -> NCK1 {P}
24. BLNK {P} -> MAP4K1 (BCR stimulation leads to tyrosine phosphorylation of MAP4K1 and its interaction to SH2 domain of BLNK in Murine WEHI231 B cells.)
25. VAV2 -> CRK
26. CRK -> BCAR1 (KLF11)
27. CRK -> RAPGEF1 (Upon BCR activation, SH3 domain of Crk bind C3G in RAMOS human B lymphoma cells.)
28. RAPGEF1 -> BRAF {P}
29. MAP4K1 -> DAPP1 (BCR stimulation leads to the association of Bam32 with HPK1 in splenic B cells.)
30. CRKL -> BCAR1 (KLF11)
31. CRKL -> RAPGEF1 (BCR stimulation leads to the association of Rapgef1 with CRKL in RAMOS B cells.)
32. PLCG2 {P} is linked to PLCG1
33. DAG -> PRKCB1 (dashed line)
34. PRKCB1 -> CARD11
35. PRKCB1 -> IKBKB {P} (PRKCB1 phosphorylates IKBKB upon BCR stimulation in murine splenic B cells.)
36. PRKCB1 -> CHUK (PRKCB1 phosphorylates CHUK upon BCR stimulation in murine splenic B cells.)
37. MALT1 -> MAP3K7 (dashed line)
38. MAP3K7 -> CHUK (dashed line)
39. Calmodulin -> CAMK2A (dashed line)
40. Calmodulin -> Calcineurin (dashed line)
41. CAMK2A -> CAMK2A [nucleus] (dashed line)
42. CAMK2A [nucleus] -> ETS1 [nucleus] (B cell activation induces the phosphorylation of ETS1.)
43. Calcineurin -> NFATC2 (dashed line)
44. PRKCD {P} -> RPS6KA1 {P} (dashed line)
45. RPS6KA1 {P} -> RPS6KA1 [nucleus] (dashed line)
46. RPS6KA1 [nucleus] -> CREB1 [nucleus] (RPS6KA1 phosphorylates CREB1 at the Ser133 site upon BCR stimulation in Bal17 B cells.)
47. CREB1 [nucleus] drives transcription or translation of MEF2C RNA [nucleus]
48. CREB1 [nucleus] drives transcription or translation of MEF2D RNA [nucleus] (BCR stimulation induces the upregulation of MEF2D)
49. RAF1 {P} -> MAP2K1 {P}
50. IKBKG -> NFKBIA {P}
51. NFKBIA {P} -> NFKB1 {P}
52. PDPK2 (PDPK2P) {P} -> AKT1 {P} (PDPK1 phosphorylates AKT1 at the Ser473 site upon stimulation of BCR in murine splenic B cells.)
53. AKT1 {P} -> GSK3A
54. AKT1 {P} -> GSK3B
55. AKT1 {P} -> FOXO1 (AKT1 phosphorylates FOXO1 at the Thr24 site upon BCR stimulation in A20 cells.)
56. MAP2K2 {P} -> MAPK1 {P}
57. NFATC3 -> NFATC2 [nucleus] (dashed line)
58. MAPK3 (MAPK4) {P} -> MAPK1 [nucleus] (dashed line)
59. MAPK9 {P} -> MAPK8 [nucleus] (dashed line)
60. REL {P} -> NFKB1 [nucleus] (dashed line)
61. (MAPK1, MAPK3 (MAPK4)) -> ELK1 [nucleus] (MAPK1 phosphorylates ELK1 upon BCR stimulation in DT40 cells.)
62. (MAPK1, MAPK3 (MAPK4)) -> BCL6 [nucleus]
63. (MAPK1, MAPK3 (MAPK4)) -> MYC [nucleus]
64. ELK1 [nucleus] drives transcription or translation of MYC RNA [nucleus]
65. ELK1 [nucleus] drives transcription or translation of ILF2 RNA [nucleus] (BCR stimulation induces the upregulation of ILF2 through ERK pathway)
66. (MAPK9, MAPK8) -> ATF2 [nucleus]
67. NFATC3 [nucleus] drives transcription or translation of IRF4 RNA [nucleus] (BCR stimulation induces the upregulation of IRF4 through NFAT pathway)
68. MAPK9 [nucleus] -> JUN [nucleus] (MAPK8 phosphorylates JUN upon BCR stimulation in DT40 cells.)
69. REL [nucleus] drives transcription or translation of E2F3 RNA [nucleus] (BCR stimulation leads to the upregulation of E2F3 through NFKB pathway.)
70. (CD79B, CD79A) -> LCK {P} (Ligand activated BCR induces the interaction of CD79A with Lck.)
71. (CD79B, CD79A) -> FYN {P} (B cell receptor activation leads to the interaction of SH2 domain of Fyn with phosphorylated CD79A in B cells and J558L3 cells.)
72. (CD79B, CD79A) -> BLK {P} (B cell receptor activation leads to the interaction of Blk with heterodimeric complex of CD79A and CD79B in J558L3 cells and COS cells.)
73. (CD79B, CD79A) -> (GRB2, SHC1, SOS1)
74. LCK {P} -> SYK {P}
75. SYK {P} -> (CD79B, CD79A) (Phosphorylation of CD79B by SYK.)
76. SYK {P} -> HCLS1 (BCR stimulation induced SYK mediated HCLS1 tyrosine phosphorylation in WEHI-231 cells.)
77. SYK {P} -> (GRB2, SHC1, SOS1) (Upon stimulation of BCR, SYK phosphorylates SHC1 at the Tyr349, Tyr427 site in Bal-17 B cells.)
78. SYK {P} -> SYK {P}
79. SYK {P} -> SH3BP2 (BCR stimulation leads to the association of SH3BP2 SH2 domain with Syk in Daudi B cells.3BP2 is a substrate of the protein-tyrosine kinase Syk, which phosphorylates it on Tyr174, Tyr183, and Tyr446.)
80. SYK {P} -> VAV1 {P}
81. SYK {P} -> BLNK {P} + BTK (Upon BCR stimulation, SYK phosphorylates BLNK at the Tyr72, Tyr84, Tyr96 site in Daudi cells)
82. SYK {P} -> CBL {P} + GAB2 {P}
83. (GRB2, SHC1, SOS1) -> VAV1 {P}
84. (GRB2, SHC1, SOS1) -> PTPN11 {P}
85. (GRB2, SHC1, SOS1) -> LAT2 (BCR stimulation leads to rapid tyrosine phosphorylation of Lat2 and its interaction with cytoplasmic signaling molecule Grb2 in Ramos and THP-1 cells.)
86. (GRB2, SHC1, SOS1) -> HRAS {GTP} (dashed line)
87. VAV1 {P} -> (RAC2, RAC1) (dashed line)
88. (RAC2, RAC1) -> CDC42 (dashed line)
89. CDC42 -> MAP2K6 {P} (dashed line)
90. MAP2K6 {P} -> MAPK8 {P} (dashed line)
91. MAP2K6 {P} -> MAPK14 {P} (dashed line)
92. MAPK14 {P} -> MAPK14 [nucleus] (dashed line)
93. MAPK14 [nucleus] -> ATF2 [nucleus]
94. MAPK14 [nucleus] -> MAX [nucleus] (BCR activation induces the phosphorylation of MAX by MAPK14)
95. PTPN11 {P} -> GAB2 {P}
96. PTPN11 {P} -> GAB1 {P} (B cell receptor activation induces tyrosine phosphorylation of Gab1 and its interaction with PTPN11 in Ramos B cells.)
97. GAB2 {P} -> (PIK3R1 {P}, PIK3R2 {P}, PIK3CG {P}) (upon BCR ligation GAB2,p85 subunit of PI3K and SHP2 form a complex in murine 38c13 cells.)
98. (PIK3R1 {P}, PIK3R2 {P}, PIK3CG {P}) -> PDPK1 {P} (dashed line)
99. GAB1 {P} -> (PIK3R1 {P}, PIK3R2 {P}, PIK3CG {P}) (B cell receptor activation induces tyrosine phosphorylation of Gab1 and its interaction with p85 subunits of PI3-kinase via its SH2 domain in Ramos B cells.)
100. GAB1 {P} -> MAPK4 (phosphorylated MAPK4 binds to Gab1 in BCR stimulated mature B cells.)
101. LAT2 -> VAV2
102. LAT2 -> GAB1 {P}
103. SH3BP2 -> VAV1 {P} (BCR activation induces the tyrosine phosphorylation of SH3BP2 (adaptor 3BP2) and Vav1 and enhanced Vav1 interaction with PRI domain of SH3BP2 in Daudi B cells.)
104. CBL {P} -> CRK + CRKL (Upon activation of BCR, Cbl is phosphorylated and binds to the SH2 domain of Crk in Ramos B cells.)
105. CBL {P} -> (PIK3R1 {P}, PIK3R2 {P}, PIK3CG {P})
106. FYN {P} -> SH3BP2 (3BP2 is tyrosine phosphorylated by Fyn following BCR aggregation on B lymphoma cells.)
107. LYN -> CD19 {P}
108. LYN -> (CD79B, CD79A) (BCR activation induces association and phosphorylation of CD79A by LYN in B cells)
109. LYN -> HCLS1 (BCCR activation induces the phosphorylation of HCLS1 by LYN in M1 cells.)
110. LYN -> LYN
111. LYN -> SYK {P}
112. LYN -> TEC
113. LYN -> BTK (Upon stimulation of BCR receptor, LYN phosphorylates BTK at Tyr551 site in Ramos B and NIH 3T3 cells.)
114. LYN -> CBL {P}
115. BTK -> (PIP5K1A, PIP5K1C, PIP5K1B) (BTK associates with PIP5K's upon BCR activation in BCR stimulated Ramos, A20 and primary splenic B cells.)
116. BTK -> GTF2I (Upon BCR stimulation BAP135 is associated with PH domain of BTK in Ramos and 293 cells.)
117. BTK -> BTK
118. BTK -> (PLCG1, PLCG2 {P})
119. BTK -> BLNK {P}
120. BTK -> PIK3AP1 (BTK phosphorylates PIK3AP1 upon BCR stimulation in mouse splenic B cells.)
121. BTK -> PRKCB1
122. PIK3AP1 -> (PIK3R1 {P}, PIK3R2 {P}, PIK3CG {P})

Also drawn, without a connecting line: CD45 (PTPRC)

Members (98): PDPK2P, PDPK1, REL, RELA, NFKB1, CHUK, IKBKG, ILF2, RAF1, MAP3K7, HRAS, CREB1, MEF2C, RAC2, HCLS1, CAMK2A, KLF11, SH3BP2, MAP2K6, VAV2, RASGRP3, NFATC2, PRKCD, BCL6, NCK1, INPP5D, GRB2, VAV1, RPS6KA1, MYC, MALT1, CD79B, NFATC3, SYK, BRAF, CRK, PLCG1, SHC1, AKT1, PTPRC, FOXO1, ELK1, PTPN6, GAB2, PIK3R1, PTPN11, MAPK4, PIK3R2, PIK3CG, PLCG2, GAB1, MAPK14, MAP2K2, LYN, PIK3AP1, ETS1, CD79A, GSK3A, CD19, LAT2, RAC1, RAPGEF1, CD81, GSK3B, MAX, BTK, CDC42, CBL, MAPK8, MAPK9, BLNK, BLK, PIP5K1A, TEC, CRKL, PTPN18, LCK, MAP2K1, FYN, MAPK1, JUN, PIP5K1C, PIP5K1B, PRKCB, BCL10, CARD11, IKBKB, GTF2I, NFKBIA, CD22, ATF2, SOS1, CR2, DAPP1, MAP4K1, E2F3, MEF2D, IRF4

Pathway name: B cell receptor signaling
Organism: Homo sapiens. WikiPathways WP23.
Classified as: B cell receptor signaling pathway; B cell; signaling pathway pertinent to immunity

The functional B-cell receptor is a multi-protein complex consisting of an antigen binding subunit and a signaling subunit. The antigen binding subunit is the membrane bound immunoglobulin and the signaling subunit consists of the Igα and Igβ proteins, which are covalently bound to each other. Both Igα and Igβ proteins have an immunoreceptor tyrosine -based activation motif (ITAM) each in its cytoplasmic region, which is responsible for the initiation and propagation of signaling. Antigen binding to the immunoglubulin results in the aggregation of both the immunoglobulin and the Igα/β subunits. This results in the phosphorylation of the tyrosine residues in the ITAM motif of the Igα/β subunits by the src-family of protein tyrosine kinases Lyn and Syk. The Src family kinases are initially in the proximity of the BCR as a result of membrane anchoring by virtue of its their acetylation. The N-terminal region of the kinases can also interact with the non-phosphorylated ITAMs of Igα. This association is further enhanced upon BCR engagement as a result of accumulation in BCR containing lipid rafts and SH2 domain mediated binding to the phosphorylated tyrosine residues in ITAMs. This increased association helps in amplifying the BCR mediated signaling. Doubly phosphorylated Igα/β ITAMs are necessary for efficient recruitment of Syk and its activation. Activated Syk then phsophorylates the adapter molecule B cell linker protein (BLNK), which acts as molecular scaffold for the recruitment of multiple effectors and hence the propagation of multiple signaling pathways. BLNK binds to Btk and PLCγ2 which results in optimal phosphorylation and activation of PLC. This is an important mechanism which links BCR to Ca2+ signaling. Apart from the PLC mediated Ca2+ signaling, BCR triggering also results in the the activaion of phosphatidylinositol-3 kinase (PI-3K). This activation takes place through the recruitment of p85 adaptor subunit of PI-3K to CD19 co-receptor, which is phosphorylated by Lyn on its cytoplasmic Y-X-X-M motif. Alternatively, PI-3K can be recruited to the plasma membrane by other adapter molecules including PIK3AP, CBL or GAB1/2. PI-3K catalyzes the phosphorylation of phosphatidylinositol 4,5-bisphosphate to phosphatidyl inositol 3,4,5-bisphosphate. Akt, a serine threonine kinase, is recruited to the plasma membrane by virtue of its N-terminal PH-domain where it is activated by conformational changes and phosphorylation. Activated Akt phosphorylates several substrates resulting in diverse physiological consequences: Forkhead transcription factors - resulting in its degradation and hence inhibition of expression of pro-apoptotic genes, glycogen synthase kinase-3 GSK3 -leading to its inhibition and hence regulation of cell-cycle. The tanscription factor NF-kappaB is also found to be activated in BCR signaling in a Btk, PI-3K and PKC dependent manner. 
BCR engagement can also result in the association of GRB2/SOS complex with either SHC or BLNK, which results in the activation of the Ras/Raf/MEK/ERK signaling cascade. This cascade leads to the activation of transcription factors including ELK and MYC. BCR activation also results in the activation of JNKs and p38MAPK.


Please access this pathway at NetSlim database.

If you use this pathway, please cite following paper:
Kandasamy, K., Mohan, S. S., Raju, R., Keerthikumar, S., Kumar, G. S. S., Venugopal, A. K., Telikicherla, D., Navarro, J. D., Mathivanan, S., Pecquet, C., Gollapudi, S. K., Tattikota, S. G., Mohan, S., Padhukasahasram, H., Subbannayya, Y., Goel, R., Jacob, H. K. C., Zhong, J., Sekhar, R., Nanjappa, V., Balakrishnan, L., Subbaiah, R., Ramachandra, Y. L., Rahiman, B. A., Prasad, T. S. K., Lin, J., Houtman, J. C. D., Desiderio, S., Renauld, J., Constantinescu, S. N., Ohara, O., Hirano, T., Kubo, M., Singh, S., Khatri, P., Draghici, S., Bader, G. D., Sander, C., Leonard, W. J. and Pandey, A. (2010). NetPath: A public resource of curated signal transduction pathways.  Genome Biology . 11:R3.

Proteins on this pathway have targeted assays available via the CPTAC Assay Portal

Diagram labels: Co-stimulatory regulation; Legend; Protein; mRNA; Enzyme complex; Protein-protein interaction; Protein - protein dissociation; Leads to through unknown mechanism; Positive regulation of gene expression; Negative regulation of gene expression; Auto catalysis; Phosphorylation; Dephosphorylation; Ubiquitination; Inhibition; Transport; Induced catalysis; Induced activation; Small molecule; Molecule; Nucleus
References:
- Kandasamy K et al. (2010) NetPath: a public resource of curated signal transduction pathways. Genome Biol. PMID 20067622